HXT3 (SGD:S000002753)
GO-CAM causal activity model. Organism: Saccharomyces cerevisiae S288C.

Annotated activities:
- HXT3 has D-glucose transmembrane transporter activity [PMID 12702270]
- HXT3 has fructose transmembrane transporter activity [PMID 10618490]
- HXT3 has mannose transmembrane transporter activity [PMID 10618490]
- HXT3 acts in transmembrane transport [PMID 10618490]
- HXT3 acts in hexose transmembrane transport [PMID 10618490]
- HXT3 acts in D-glucose transmembrane transport [PMID 12702270]
Other statements:
- HXT3 (located in cell periphery) [PMID 26928762]
- HXT3 (located in plasma membrane) [PMID 22544065]